Mutation-inactivated PTCH1 to Hedgehog signaling pathway
KEGG network element N00010, Homo sapiens
Type: Variant

[Definition]
PTCH1* // SMO -> (SUFU+KIF7) // GLI => (BMP2/4,HHIP,GLI1,PTCH,WNT)

[Steps]
1) PTCH1* has lost its interaction with SMO.
2) SMO acts upstream of (SUFU+KIF7).
3) (SUFU+KIF7) has lost its interaction with GLI (GLI1, GLI2, GLI3).
4) GLI induces expression of (BMP2/4,HHIP,GLI1,PTCH,WNT) (BMP2, BMP4, HHIP, GLI1, PTCH1, PTCH2, WNT1, WNT2, WNT2B, WNT3, WNT3A, WNT4, WNT5A, WNT5B, WNT6, WNT7A, WNT7B, WNT8A, WNT8B, WNT9A, WNT9B, WNT10A, WNT10B, WNT16).

[Variants]
* 5727v1 (PTCH1*)  PTCH1 mutation

[Genes]
* PTCH1; patched 1 (GeneID 5727)
* SMO; smoothened, frizzled class receptor (GeneID 6608)
* SUFU; SUFU negative regulator of hedgehog signaling (GeneID 51684)
* KIF7; kinesin family member 7 (GeneID 374654)
* GLI1; GLI family zinc finger 1 (GeneID 2735)
* GLI2; GLI family zinc finger 2 (GeneID 2736)
* GLI3; GLI family zinc finger 3 (GeneID 2737)
* BMP2; bone morphogenetic protein 2 (GeneID 650)
* BMP4; bone morphogenetic protein 4 (GeneID 652)
* HHIP; hedgehog interacting protein (GeneID 64399)
* PTCH2; patched 2 (GeneID 8643)
* WNT1; Wnt family member 1 (GeneID 7471)
* WNT2; Wnt family member 2 (GeneID 7472)
* WNT2B; Wnt family member 2B (GeneID 7482)
* WNT3; Wnt family member 3 (GeneID 7473)
* WNT3A; Wnt family member 3A (GeneID 89780)
* WNT4; Wnt family member 4 (GeneID 54361)
* WNT5A; Wnt family member 5A (GeneID 7474)
* WNT5B; Wnt family member 5B (GeneID 81029)
* WNT6; Wnt family member 6 (GeneID 7475)
* WNT7A; Wnt family member 7A (GeneID 7476)
* WNT7B; Wnt family member 7B (GeneID 7477)
* WNT8A; Wnt family member 8A (GeneID 7478)
* WNT8B; Wnt family member 8B (GeneID 7479)
* WNT9A; Wnt family member 9A (GeneID 7483)
* WNT9B; Wnt family member 9B (GeneID 7484)
* WNT10A; Wnt family member 10A (GeneID 80326)
* WNT10B; Wnt family member 10B (GeneID 7480)
* WNT16; Wnt family member 16 (GeneID 51384)

[Network maps]
* Basal cell carcinoma (nt06269)
* HH signaling (cancer) (nt06217)

[Pathways]
* Basal cell carcinoma (hsa05217)

[Diseases]
* Basal cell carcinoma (H00039)

[References]
* Pasca di Magliano M and Hebrok M. Hedgehog signalling in cancer formation and maintenance. Nat Rev Cancer 3:903-11 (2003) PMID:14737121
* Saldanha G et al. Basal cell carcinoma: a dermatopathological and molecular biological update. Br J Dermatol 148:195-202 (2003) PMID:12588368
* Athar M et al. Hedgehog signalling in skin development and cancer. Exp Dermatol 15:667-77 (2006) PMID:16881963
* Tsai KY and Tsao H. The genetics of skin cancer. Am J Med Genet C Semin Med Genet 131C:82-92 (2004) PMID:15468170
